Protein ubiquitination
The degradation revolution: harnessing targeted protein degradation for the treatment of human diseases. Jie Tong, et al. Cell Mol Life Sci. 2026 Dec;83(1). PMC13265442, F3

Schematic diagram of protein ubiquitination. Ubiquitination is a key posttranslational modification that regulates protein stability, localization, and signaling by covalently attaching ubiquitin to target proteins through E1-activating enzymes, E2-conjugating enzymes, and E3 ligases. The number and linkages of ubiquitin molecules can be classified into several types. Monoubiquitination involves the addition of a single ubiquitin to one lysine site and regulates processes such as DNA repair, endocytosis, and trafficking. Multimonoubiquitination refers to the addition of single ubiquitins on multiple lysines of the same substrate, often linked to receptor internalization. Polyubiquitination generates ubiquitin chains with distinct linkages, which serve different cellular functions. K48-linked chains are the canonical signals for proteasomal degradation, whereas K63-linked chains mediate the DNA damage response, signal transduction, and autophagy. Other linkages, including K6, K11, K27, K29, K33, and linear M1, contribute to cell cycle regulation, immunity, and protein trafficking. This diversity of modifications constitutes the “ubiquitin code,” which ensures the precise control of protein fate and cellular pathways. Dysregulation of ubiquitination is closely associated with cancer, neurodegeneration, immune disorders, and viral infection
